Organism: Homo sapiens

Regulation collected from pathway and interaction resources:
- Signalling regulators without a cited paper, each activates [this complex]: ATG101+ATG13+RB1CC1+ULK1 [KEGG-MEDICUS]

Intercellular roles and location: intracellular

Target: ATG14+BECN1+NRBF2+PIK3C3+PIK3R4
Identifier: complex of Q14457_Q6ZNE5_Q8NEB9_Q96F24_Q99570